MNXR184483: costunolide 3-hydroxylase

Reaction: 3beta-hydroxycostunolide + Flavin + H2O = Reduced flavin + O2 + (+)-costunolide
Not balanced or not checked.

The same reaction in each source database:
- ModelSEED rxn42201 (costunolide 3-hydroxylase): O2 + Costunolide + Reduced flavin = H2O + H+ + Flavin + 3beta-hydroxycostunolide
